Candidate Homo sapiens genes, from OCR of the figure and alias matching: MICE, PRL, FAS, PDK4

Caption: The JAK-STAT5 signaling pathway is activated by GH, PRL, and GM-CSF, and it regulates the development and/or function of preadipocytes, adipocytes, and macrophages in adipose tissue. Substantial evidence supports that STAT5 proteins are activated in preadipocytes and that they promote adipogenesis. In mature adipocytes, multiple STAT5 target genes have been identified, demonstrating a role for STAT5 in modulating key physiological properties of adipocytes. Studies also indicate that JAK-STAT5 signaling is important in the recruitment and development of adipose tissue macrophages.
Paper: The role of JAK-STAT signaling in adipose tissue function. Allison J. Richard, et al. Biochim Biophys Acta. ;1842(3):431-439. PMC4029773, Figure 1
Pathway figure: JAK-STAT signaling in adipose tissue function
